Organism: Homo sapiens

Regulation collected from pathway and interaction resources:
- ATM (Serine-protein kinase ATM) acts on [this gene product] [SPIKE; PMID 17525332]
- ATR (Serine/threonine-protein kinase ATR) acts on [this gene product] [SPIKE; PMID 18077418]
- AR (Androgen receptor) regulates transcription of [this gene product] [HTRIdb; PMID 20610535]
- Binding partners, no direction known: TRMT61A [HINT, HPRD, IntAct, SPIKE; PMID 16043508, 26470919, 33961781]

Intercellular roles and location: intracellular

Target: TRMT6
Identifier: Q9UJA5
Protein name: tRNA (adenine(58)-N(1))-methyltransferase non-catalytic subunit TRM6